Type: complex
Organism: Homo sapiens

Curated causal relations that act on it:
AML1-ETO (fusion protein) down-regulates the activity of [this complex] by binding.
  Evidence (PMID 15829516; Homo sapiens): Two classes of models can describe how AML1-ETO could interfere with normal AML1 activity. First, because AML1-ETO has the potential to interact with AML1 co-factors (such as CBFβ) through its RD, it could act as a dominant-negative molecule by competing with AML1 for these co-factors. Although AML1-ETO has been shown to interact with CBFβ and repress the expression of AML1-regulated genes in vitro and in cell culture, the available data do not distinguish between these two models.

CBFbeta-MYH11 (fusion protein) down-regulates the activity of [this complex] by relocalization (indirect).
  Evidence (PMID 9632809; Homo sapiens, JURKAT cell): The polyomavirus enhancer binding protein 2 (PEBP2)/core binding factor (CBF) is a transcription factor composed of two subunits, α and β. The gene encoding the β subunit is disrupted by inv(16), resulting in the formation of a chimeric protein, β-SMMHC, which is associated with acute myelogenous leukemia.Thus, the result suggess that β-SMMHC inhibits PEBP2-mediated transcription via cytoplasmic sequestration of the α subunit.

MLL-AF4 (fusion protein) represses the expression of [this complex] by transcriptional regulation (indirect).
  Evidence (PMID 24449215; Homo sapiens): However, the functional consequence of MLL fusions on RUNX1/CBFβ activity has not been fully understood. In this report, we show that MLL fusion proteins and the N-terminal MLL portion of MLL fusions downregulate RUNX1 and CBFβ protein expression via the MLL CXXC domain and flanking regions.

MLL-AF9 (fusion protein) represses the expression of [this complex] by transcriptional regulation (indirect).
  Evidence (PMID 24449215; Homo sapiens): However, the functional consequence of MLL fusions on RUNX1/CBFβ activity has not been fully understood. In this report, we show that MLL fusion proteins and the N-terminal MLL portion of MLL fusions downregulate RUNX1 and CBFβ protein expression via the MLL CXXC domain and flanking regions.

MLL-ENL (fusion protein) represses the expression of [this complex] by transcriptional regulation (indirect).
  Evidence (PMID 24449215; Homo sapiens): However, the functional consequence of MLL fusions on RUNX1/CBFβ activity has not been fully understood. In this report, we show that MLL fusion proteins and the N-terminal MLL portion of MLL fusions downregulate RUNX1 and CBFβ protein expression via the MLL CXXC domain and flanking regions.

CBFB (Core-binding factor subunit beta) is a component of [this complex].
  Evidence (PMID 12495904; Homo sapiens): The core binding factor (CBF) transcription complex, consisting of the interacting proteins RUNX1 and CBFβ, is essential for normal hematopoiesis

RUNX1 (Runt-related transcription factor 1) is a component of [this complex].
  Evidence (PMID 12495904; Homo sapiens): The core binding factor (CBF) transcription complex, consisting of the interacting proteins RUNX1 and CBFβ, is essential for normal hematopoiesis

Regulated entity: Core Binding Factor complex
Identifier: SIGNOR-C214
Members: RUNX1, CBFB